MNXR179792: R_R01652_c

Reaction: (2S)-2-isopropyl-3-oxosuccinate (MNXM1602) = 4-methyl-2-oxopentanoate (MNXM404) + carbon monoxide(1+) (MNXM726638)
Not balanced or not checked.
Compounds:
- (2S)-2-isopropyl-3-oxosuccinate (MNXM1602; chebi:17214), C7H8O5, charge -2, SMILES CC(C)[C@H](C(=O)[O-])C(=O)C(=O)[O-]
- 4-methyl-2-oxopentanoate (MNXM404; chebi:17865), C6H9O3, charge -1, SMILES CC(C)CC(=O)C(=O)[O-]
- carbon monoxide(1+) (MNXM726638; chebi:58072), CHO, charge 1, SMILES [H]C#[O+]

The same reaction in each source database:
- ModelSEED rxn31421 (R_R01652_c): 2 H+ + 2-isopropyl-3-oxosuccinate = 4MOP + CO
